Curated chemical-gene interactions, Comparative Toxicogenomics Database
Organism: Homo sapiens

The compound results in decreased phosphorylation of protein:
- MAPK1, MAPK3 (PMID 29486207)

The compound results in decreased expression of protein:
- CD70 (PMID 26828592)

The compound results in increased expression of mRNA:
- HSD11B2 (PMID 29486207)

Interactions in context:
- [the compound co-treated with Wortmannin] inhibits the reaction [Cadmium Chloride results in increased expression of CCNB1 protein] (PMID 26385184)
- [the compound co-treated with Wortmannin] inhibits the reaction [EGF protein results in increased expression of CCNB1 protein] (PMID 26385184)
- [the compound co-treated with Wortmannin] inhibits the reaction [Cadmium Chloride results in increased expression of CCNE1 protein] (PMID 26385184)
- [the compound co-treated with Wortmannin] inhibits the reaction [EGF protein results in increased expression of CCNE1 protein] (PMID 26385184)
- [the compound co-treated with Wortmannin] inhibits the reaction [Cadmium Chloride results in increased expression of CDK1 protein] (PMID 26385184)
- [the compound co-treated with Wortmannin] inhibits the reaction [EGF protein results in increased expression of CDK1 protein] (PMID 26385184)
- [the compound co-treated with Wortmannin] inhibits the reaction [Cadmium Chloride results in increased expression of CDK2 protein] (PMID 26385184)
- [the compound co-treated with Wortmannin] inhibits the reaction [EGF protein results in increased expression of CDK2 protein] (PMID 26385184)
- FGF1 protein inhibits the reaction [the compound results in decreased phosphorylation of and results in decreased activity of MAPK1 protein] (PMID 15231676)
- FGF1 protein inhibits the reaction [the compound results in decreased phosphorylation of and results in decreased activity of MAPK3 protein] (PMID 15231676)
- the compound inhibits the reaction [Nicotine results in decreased expression of HSD11B2 mRNA] (PMID 29486207)
- the compound inhibits the reaction [Nicotine results in decreased expression of HSD11B2 protein] (PMID 29486207)
- the compound inhibits the reaction [Cadmium results in increased phosphorylation of MAPK1 protein] (PMID 26006730)
- the compound inhibits the reaction [Nicotine results in increased phosphorylation of MAPK1 protein] (PMID 29486207)
- NRG1 protein alternative form inhibits the reaction [the compound results in decreased phosphorylation of and results in decreased activity of MAPK1 protein] (PMID 15231676)
- the compound inhibits the reaction [Cadmium results in increased phosphorylation of MAPK3 protein] (PMID 26006730)
- the compound inhibits the reaction [Nicotine results in increased phosphorylation of MAPK3 protein] (PMID 29486207)
- NRG1 protein alternative form inhibits the reaction [the compound results in decreased phosphorylation of and results in decreased activity of MAPK3 protein] (PMID 15231676)

Effects on cell and tissue processes:
- the compound inhibits the reaction [Cadmium results in increased cell population proliferation], in MCF-7 Cells (PMID 26006730)
- the compound affects regulation of nucleus size, in Skin, Cell Line, Tumor (PMID 26828592)

Compound: 2-(2-chloro-4-iodophenylamino)-N-cyclopropylmethoxy-3,4-difluoro-5-bromobenzamide (MeSH C488185)
